Organism: Homo sapiens

Regulation collected from pathway and interaction resources:
1. Signalling regulators without a cited paper, each activates [this gene product]: XRN1 [Wang]
2. Binding partners, no direction known: CLNS1A [HINT, HuRI, IntAct; PMID 33961781, 35271311, 22365833, 25416956, 32296183]; LSM1 [HINT, HPRD, IntAct, SPIKE, Wang; PMID 11920408, 19628699, 33961781, 15231747, 16189514]; LSM2 [HINT, HPRD, HuRI, IntAct, SPIKE, Wang; PMID 11920408, 19628699, 30975767, 33961781, 22365833, 32296183, 16189514]; LSM3 [HINT, HPRD, HuRI, IntAct, SPIKE, Wang; PMID 11920408, 26912367, 28781166, 30315277, 30975767, 33243851, 33961781, 38658629, 38778104, 15231747, 25416956, 32296183, 16189514]; LSM4 [SPIKE, Wang; PMID 16189514]; LSM5 [HINT, HPRD, HuRI, IntAct, Lit-BM-17, SPIKE, Wang; PMID 26912367, 28781166, 30315277, 30975767, 33243851, 33961781, 34133714, 38658629, 38778104, 11920408, 15231747, 22365833, 25416956, 32296183, 16189514]; LSM7 [HINT, HPRD, IntAct, Lit-BM-17, SPIKE; PMID 11920408, 33961781, 15231747, 22365833, 17145710]; LSM8 [HINT, IntAct; PMID 11920408, 33961781, 15231747]; MCRS1 [HPRD, SPIKE; PMID 15231747, 16189514]; NAA38 [HPRD, SPIKE; PMID 11920408, 17145710]; PATL1 [HINT, HuRI, IntAct; PMID 33961781, 32296183]; POLD2 [HPRD, SPIKE; PMID 15231747, 16189514]; SDCBP [HuRI, IntAct; PMID 25416956, 32296183]; SMN1 [HPRD, SPIKE; PMID 10851237, 16189514]; SNRPD2 [HINT, HPRD, IntAct, Lit-BM-17, SPIKE; PMID 33961781, 35271311, 15231747, 22365833, 16189514]; SNRPF [HINT, IntAct; PMID 33961781, 35271311, 22365833]

Intercellular roles and location: intracellular

Target: LSM6
Identifier: P62312
Protein name: U6 snRNA-associated Sm-like protein LSm6